Organism: Bacillus subtilis 168
Source: SubtiWiki

Genes in order:
1. nifZ (BSU_29590): cysteine desulfurase
2. thiI (BSU_29580): sulfuryl transferase
3. sspA (BSU_29570): small acid-soluble spore protein (major alpha-type SASP)

Operon: nifZ to sspA operon
